12(S)-HETE (cpd10474) in ModelSEED biochemistry

formula C20H31O3, charge -1, mass 319.0; SMILES CCCCC/C=C\C[C@H](O)/C=C/C=C\C/C=C\CCCC(=O)[O-]; InChIKey ZNHVWPKMFKADKW-LQWMCKPYSA-M

Synonyms: (12S)-12-hydroxy-5,8,14-cis-10-trans-eicosatetraenoic acid; (12S)-hydroxy-(5Z,8Z,10E,14Z)-eicosatetraenoate; (5Z,8Z,10E,12S,14Z)-12-hydroxyicosa-5,8,10,14-tetraenoate; (5Z,8Z,10E,14Z)-(12S)-12-Hydroxyeicosa-5,8,10,14-tetraenoic acid; (5Z,8Z,10E,14Z)-(12S)-12-Hydroxyicosa-5,8,10,14-tetraenoic acid; 12(S)-hydroxy-5,8,14(Z),10(E)-eicosatetraenoic acid

KEGG C14777; MetaCyc CPD-22248; ChEBI 90680

Formed in:
- 2 GSH + 12(S)-HPETE => H2O + Oxidized glutathione + 12(S)-HETE (rxn53006)
Consumed in:
- O2 + 12(S)-HETE => (5S)-hydroperoxy-(12S)-hydroxy-(6E,8Z,10E,14Z)-eicosatetraenoate (rxn55300)
- H2O + 12(S)-HETE => 2 GSH + 12(S)-HPETE (rxn59144)
- NADP + 12(S)-HETE <=> NADPH + H+ + 12-KETE (rxn59805)